MNXR198024: R09049

Reaction: Lupanine (MNXM1371491) = H(+) (MNXM1) + 17-Oxosparteine (MNXM739329)
Mass and charge balanced.

The same reaction in each source database:
- ModelSEED rxn15919 (R09049): 17-Oxosparteine = Lupanine
